arginine and proline metabolism|cysteine and methionine metabolism in Clostridium acetobutylicum ATCC 824
Subsystem of OptFlux repository model iCAC490, a genome-scale metabolic model of Clostridium acetobutylicum ATCC 824. It holds 1 reaction and 1 gene.

reaction | equation | compartment | EC | gene rule | PMID
R00178: S-adenosyl-L-methionine carboxy-lyase | S-Adenosyl-L-methionine + H+ ⇌ CO2 + S-Adenosylmethioninamine | cytoplasm | 4.1.1.50 | CAC2601 | -